Hyal5 (MGI:MGI:1921718)
Organism: Mus musculus
Type: Gene Ontology causal activity model

Annotated activities:
- Hyal5 has hyalurononglucosaminidase activity [direct assay: PMID 16330764]
- Hyal5 acts causally upstream of or within penetration of zona pellucida [direct assay: PMID 16330764]
Other statements:
- Hyal5 (located in acrosomal vesicle) [direct assay: PMID 16330764]
- Hyal5 (located in external side of plasma membrane) [direct assay: PMID 16925524]
- Hyal5 (located in plasma membrane) [direct assay: PMID 16330764]